Reaction: CDP-1,2-diacyl-sn-glycerol(16:0/18:2(9Z,12Z)) (MNXM1092656) + myo-inositol (MNXM1105941) = Phosphatidylinositol(16:0/18:2(9Z,12Z)) (MNXM1093610) + CMP (MNXM1103302)
Not balanced or not checked.

The same reaction in each source database:
- BiGG: CMP C9H12N3O8P + H+ + Phosphatidylinositol(16:0/18:2(9Z,12Z)) = Myo-Inositol + CDP-1,2-diacyl-sn-glycerol(16:0/18:2(9Z,12Z))

Names: CDP-diacylglycerol: myo-inositol 3-phosphatidyl transferase (16:0/18:2(9Z,12Z))

Source identifiers: BiGG CDIPT_PALM_LNA_c
MetaNetX MNXR155090
